Curated chemical-gene interactions, Comparative Toxicogenomics Database
Organism: Mus musculus

Interactions in context:
- the compound inhibits the reaction [Cisplatin results in increased phosphorylation of MAPK1 protein] (PMID 16386719)
- the compound inhibits the reaction [Hydrogen Peroxide results in increased phosphorylation of MAPK1 protein] (PMID 16386719)
- the compound inhibits the reaction [Cisplatin results in increased phosphorylation of MAPK3 protein] (PMID 16386719)
- the compound inhibits the reaction [Hydrogen Peroxide results in increased phosphorylation of MAPK3 protein] (PMID 16386719)

Effects on cell and tissue processes:
- the compound inhibits the reaction [APP protein results in increased positive regulation of apoptotic DNA fragmentation], in Neurons, Cells, Cultured (PMID 16386719)
- the compound inhibits the reaction [Cisplatin results in increased positive regulation of ERK1 and ERK2 cascade], in NIH 3T3 Cells (PMID 16386719)
- the compound inhibits the reaction [Hydrogen Peroxide results in increased positive regulation of ERK1 and ERK2 cascade], in NIH 3T3 Cells (PMID 16386719)
- the compound inhibits the reaction [APP protein results in increased positive regulation of neuron death], in Neurons, Cells, Cultured (PMID 16386719)
- the compound inhibits the reaction [Cisplatin results in increased positive regulation of p38MAPK cascade], in NIH 3T3 Cells (PMID 16386719)
- the compound inhibits the reaction [Hydrogen Peroxide results in increased positive regulation of p38MAPK cascade], in NIH 3T3 Cells (PMID 16386719)

Compound: N-acetyl-Cys-Gly-Pro-Cys-amide (MeSH C510899)
